EC 3.2.1.73: licheninase (BRENDA) (part 4 of 15)
Reaction: beta-D-glucopyranosyl-(1-3)-beta-D-glucopyranosyl-(1-3)-beta-D-glucopyranosyl-(1-4)-beta-D-glucopyranosyl-(1-3)-beta-D-glucopyranose + 4 H2O = 5 beta-D-glucopyranose

Substrates and products (continued):
- carboxymethylcellulose + H2O -> ?; uncultured microorganism, Bacillus velezensis, Bacillus velezensis S2 [Chang 2011, Goldenkova-Pavlova 2018]
- carboxymethylcellulose + H2O -> ? (18% of the activity with beta-1,3-1,4-glucan from Hordeum vulgare); Laetiporus sulphureus [Hong 2009]
- carboxymethylcellulose + H2O -> ? (52% of the activity with oat gum); Bacillus velezensis [Niu 2016a]
- cellohexaose + H2O -> cellobiose + cellotriose (product: no release of D-glucose); Paenibacillus sp. [Na 2015]
- cellopentaose + H2O -> cellobiose + D-glucose (product: with N-terminal deletion mutant, products are cellotriose and cellobiose); Saccharophagus degradans, Saccharophagus degradans DSM 17024 [Lafond 2016]
- cellulose + H2O -> ? (7% of the activity with beta-1,3-1,4-glucan from Hordeum vulgare); Laetiporus sulphureus [Hong 2009]
- cellulose + H2O -> ? (filter paper; product: main products are cellobiose and cellotriose); uncultured microorganism [Chang 2011]
- chitosan + H2O -> ? (81.3% of the activity with barley beta-D-glucan); Paenibacillus sp. [Na 2015]
- CM-cellulose + H2O -> ? (low activity); uncultured microorganism [Kim 2014]
- curdlan + H2O -> ?; Paenibacillus polymyxa, Paenibacillus polymyxa KF-1 [Yuan 2020]
- Glc-beta(1,4)-Glc-beta(1,4)-Glc-beta(1,3)-Glc + H2O -> cellobiose + laminaribiose (product: with N-terminal deletion mutant, products are cellotriose and D-glucose); Saccharophagus degradans, Saccharophagus degradans DSM 17024 [Lafond 2016]
- Glcbeta(1-3)Glcbeta(1-4)Glcbeta(1-4)Glcbeta(1-4)Glc + H2O -> glucose + Glcbeta(1-3)Glcbeta(1-4)Glcbeta(1-4)Glc; Synechocystis sp. PCC 6803 [Fukamizo 2008]
- Glcbeta(1-4)Glcbeta(1-4)Glcbeta(1-3)Glcbeta(1-4)Glcbeta(1-4)Glc-OMe + H2O -> ?; Bacillus sp. (in: Bacteria) [Gaiser 2006]
- Glcbeta(1-4)Glcbeta(1-4)Glcbeta(1-4)Glcbeta(1-3)Glc + H2O -> ?; Synechocystis sp. PCC 6803 [Fukamizo 2008]
- Glcbeta(1-4)Glcbeta(1-4)Glcbeta(1-4)Glcbeta-O-4-methylumbeliferone + H2O -> ?; Bacillus sp. (in: Bacteria) [Biarnes 2006]
- Glcbeta3Glcbeta-methylumbelliferone + H2O -> ?; Acetivibrio thermocellus [Taylor 2005]
- glucan tetrasaccharide + H2O -> D-glucose + glucan trisaccharide (containing two beta-1,4-linkages separated by one beta-1,3-linkage, i.e. G4G3G4G; product: containing one beta-1,4-linkage separated by one beta-1,3-linkage, i.e. G4G3G, which is not further degraded); Zobellia galactanivorans [Labourel 2014]
- hydroxyethylcellulose + H2O -> ?; uncultured microorganism [Chang 2011]
- laminarin + H2O -> ?; Bacillus sp. (in: Bacteria), Streptococcus equinus, Clostridium perfringens, Bacteroides ovatus, Fibrobacter succinogenes, Paenibacillus polymyxa, Paenibacillus polymyxa KF-1 [Gaiser 2006, Beckmann 2006, Liu 2012, Yuan 2020]
- laminarin + H2O -> ? (0.12% activity compared to barley beta-glucan); Paenibacillus sp. X4 [Baek 2017]
- laminarin + H2O -> ? (20.5% activity compared to barley beta-glucan); Paenibacillus barengoltzii, Paenibacillus barengoltzii CAU904 [Zhang 2017]
- laminarin + H2O -> ? (4.1% of the activity with barley beta-D-glucan); Paenibacillus sp. [Na 2015]
- laminarin + H2O -> ? (70% of the activity with carboxymethyl-cellulose); Bacillus subtilis, Bacillus subtilis A8-8 [Jung 2010]
- laminarin + H2O -> ? (the wild-type enzyme displays a bent topology adapted to the binding of helical-shaped laminarin); Zobellia galactanivorans [Labourel 2014]
- laminarin + H2O -> D-glucose + ?; Secale cereale [Yaish 2006]
- laminaritriose + H2O -> D-glucose + laminaribiose (the smallest oligosaccharide that can be degraded by the enzyme); Zobellia galactanivorans [Labourel 2014]
- lichenan + H2O -> 3-O-beta-cellobiosyl-D-glucose + 3-O-beta-cellotriosyl-D-glucose (product: oligosaccharides, mainly trisaccharide and tetrasaccharide); Bacillus licheniformis, Bacillus licheniformis UEB CF [Chaari 2012]
- lichenan + H2O -> ?; Fibrobacter succinogenes, Bacillus sp. (in: Bacteria), Bacillus pumilus, Bacillus amyloliquefaciens, Paenibacillus macerans, Brevibacillus brevis, Acetivibrio thermocellus, Bacillus licheniformis, Bacillus licheniformis EGW039 / CGMCC 0635, Paenibacillus polymyxa, Paenibacillus polymyxa GS01, Rhizopus microsporus, Streptococcus equinus, Enterococcus faecium, Clostridium perfringens, Bacteroides ovatus, Synechocystis sp. PCC 6803, Acetivibrio thermocellus DSM 1237, Neocallimastix patriciarum, Neocallimastix patriciarum J11, Paecilomyces sp. 'thermophila', Paecilomyces sp. (in: Eurotiomycetes), Paecilomyces sp. (in: Eurotiomycetes) J18, Bacillus subtilis, Bacillus subtilis SU40, Bacillus sp. (in: Bacteria) SJ-10, Aspergillus niger, Aspergillus niger US368, Malbranchea cinnamomea, Malbranchea cinnamomea S168, Bacillus altitudinis, Bacillus altitudinis YC-9, Rasamsonia emersonii, Penicillium sp. 'occitanis', Rhizomucor miehei, Rasamsonia emersonii CBS 841.70, Penicillium sp. 'occitanis' Pol6 [Irvin 1988, Borriss 1981a, Suzuki 1976, Borriss 1989, Hahn 1995a, Louw 1993, Schimming 1991, Cheng 2002, Chen 2001, Gaiser 2006, Wen 2005, Taylor 2005, Teng 2006, Cho 2006, Teng 2007, Celestino 2006, Beckmann 2006, Tsai 2008a, Fukamizo 2008, Lin 2009, Huang 2012, Tsai 2011, Sun 2011, Chen 2010, Zhang 2014]
- lichenan + H2O -> ?; further papers [Hung 2012, Cheng 2014a, Tyurin 2015, Masilamani 2013, Kim 2013, Elgharbi 2013, Yang 2014, Liu 2012, Elgharbi 2017, Mao 2016b, Chaari 2019]
- lichenan + H2O -> ? (136.4% activity compared to barley beta-glucan); Paenibacillus sp. X4 [Baek 2017]
- lichenan + H2O -> ? (14.5% of the activity with barley beta-D-glucan); Paenibacillus sp. [Na 2015]
- lichenan + H2O -> ? (500% of the activity with carboxymethyl-cellulose); Bacillus subtilis, Bacillus subtilis A8-8 [Jung 2010]
- lichenan + H2O -> ? (54% of the activity with oat gum); Bacillus velezensis [Niu 2016a]
- lichenan + H2O -> ? (67% activity compared to barley beta-glucan); uncultured bacterium [Schroeder 2018]
- lichenan + H2O -> ? (68.2% of the activity with barley beta-glucan); Thermoascus aurantiacus, Thermoascus aurantiacus CAU830 [Yan 2018]
- lichenan + H2O -> ? (68.8% of the activity with barley beta-glucan); Paecilomyces sp. 'thermophila' [Hua 2010]
- lichenan + H2O -> ? (72% of the activity with beta-D-glucan; product: hydrolysis products from lichenan are 9.1 micromol/ml glucose and 9.9 micromol/ml cellobiose, and 0.45 micromol/ml cellotetraose); Bispora sp. [Luo 2010]
- lichenan + H2O -> ? (85% of the activity with beta-1,3-1,4-glucan from Hordeum vulgare); Laetiporus sulphureus [Hong 2009]
- lichenan + H2O -> ? (a beta-1,3/1,4-glucan from Cetraria islandica, half as active as barley or oat beta-1,3/1,4-glucans); Oryza sativa Japonica Group, Oryza sativa [Akiyama 2009]
- lichenan + H2O -> ? (hydrolysates from barley beta-glucan or lichenan are primarily glucan oligosaccharides with degrees of polymerization from 2 to 4); Paenibacillus polymyxa, Paenibacillus polymyxa KF-1 [Yuan 2020]
- lichenan + H2O -> ? (product: the enzyme produces glucosyl beta-1,3 glucosyl beta-1,4 glucose as the major end product, glucosyl beta-1,4 glucosyl beta-1,3 glucose is not detected); Thermotoga maritima, Thermotoga maritima MSB8 / DSM 3109 / ATCC 43589 [Abdul Sattar Khan 2007]
- lichenan + H2O -> ? (the two extremely different folds adopted by GHF16 and GHF17 enzymes, beta-jellyroll and (beta/alpha)8, respectively, accommodate mixed beta-1,3 and beta-1,4 beta-D-glucans or lichenan); Fibrobacter succinogenes [Tsai 2008b]
- lichenan + H2O -> beta-D-Glc-(1->3)-beta-D-Glc-(1->4)-beta-D-Glc + ? (beta-D-Glc-(1->4)-beta-D-Glc-(1->3)-beta-D-Glc is not detected as product); Thermotoga maritima, Thermotoga maritima DSM 3109 [Khan 2007]
- lichenan + H2O -> cellobiose + Glc-beta(1,4)-Glc-beta(1,3)-Glc-beta(1,4)-Glc + Glc-beta(1,3)-Glc-beta(1,4)-Glc-OH (product: final products); Saccharophagus degradans, Saccharophagus degradans DSM 17024 [Lafond 2016]
- lichenan + H2O -> cellotriose + ? (95.2% activity compared to barley beta-glucan; product: oligosaccharides, mainly trisaccharide); Rhizomucor miehei, Rhizomucor miehei CAU432 [Tang 2012]
- lichenan + H2O -> cellotriose + cellotetraose + ?; Bacillus licheniformis, Bacillus licheniformis GZ-2 [Gao 2016]
- lichenan + H2O -> cellotriose + cellotetraose + ? (93.5% activity compared to barley beta-glucan; product: oligosaccharides, mainly trisaccharide and tetrasaccharide); Penicillium sp. 'occitanis', Penicillium sp. 'occitanis' Pol6 [Chaari 2014]
- lichenan + H2O -> D-glucose + ?; Thermomonospora sp., Paenibacillus polymyxa, Paenibacillus polymyxa A21 [Anish 2007, Li 2015]
- lichenan + H2O -> lichenan oligosaccharides; Paecilomyces sp. (in: Eurotiomycetes), Paecilomyces sp. (in: Eurotiomycetes) J18 [Yang 2008]
- lichenan + H2O -> reducing sugar + ?; Bacillus subtilis, Bacillus subtilis A3, Trichoderma koningii, Trichoderma koningii ZJU-T [Fu 2008, Wang 2007]
- lichenin + H2O -> ?; Fibrobacter succinogenes, Bacillus amyloliquefaciens, Bacillus pumilus, Niallia circulans, Brevibacillus laterosporus, Paenibacillus polymyxa, Bacillus subtilis, Paenibacillus macerans, Aspergillus niger, Aspergillus niger A-25, Acetivibrio thermocellus, Acetivibrio thermocellus ZJL4, Bacillus subtilis MA139 [Erfle 1988, Borriss 1980, Olsen 1991, Chen 2006, Niu 2010, Pei 2015]
- lichenin + H2O -> ? (49.8% activity compared to barley beta-glucan); Paenibacillus barengoltzii, Paenibacillus barengoltzii CAU904 [Zhang 2017]
- lichenin + H2O -> ? (50% of the activity with barley beta-glucan); Paenibacillus barengoltzii, Paenibacillus barengoltzii CAU904 [Zhang 2017]
- lichenin + H2O -> ? (lichenin from Cetralia islandica and from Usnea barbata); Oryza sativa [Akiyama 1998]
- lichenin + H2O -> ? (product: main products are triose and tetraose); Orpinomyces sp. [Chen 1997]
- oat beta-glucan + H2O -> ?; Paenibacillus sp., Paenibacillus sp. S09, Malbranchea cinnamomea, Malbranchea cinnamomea S168 [Cheng 2014b, Yang 2014, Chaari 2019]
- oat beta-glucan + H2O -> ? (92.3% activity compared to barley beta-glucan); Paenibacillus barengoltzii [Zhang 2017]
- oat beta-glucan + H2O -> ? (92.4% of the activity with barley beta-glucan); Thermoascus aurantiacus, Thermoascus aurantiacus CAU830 [Yan 2018]
- oat beta-glucan + H2O -> beta-glucan oligosaccharides (92% of the activity with barley beta-glucan); Paenibacillus barengoltzii [Zhang 2017]
- oat bran + H2O -> ?; Paenibacillus barengoltzii [Zhang 2017]
- oat bran + H2O -> ? (the enzyme hydrolyzes oat bran into oligosaccharides mainly consisting of di-, tri-, and tetra- oligosaccharides); Paenibacillus polymyxa [Yuan 2020]
- oat gum + H2O -> ?; Bacillus velezensis, Bacillus velezensis S2 [Niu 2016a, Goldenkova-Pavlova 2018]
- soluble starch + H2O -> ? (low activity); uncultured microorganism [Kim 2014]
- starch + H2O -> ?; Streptococcus equinus, Clostridium perfringens [Beckmann 2006]
- sugarcane exploded bagasse + H2O -> ? (1% w/v substrate concentration, sugarcane exploded bagasse biomass (SEB). SEB is a highly heterogeneous material that consists of 47.5% cellulose, 9.0% hemicellulose, and 34.3% lignin); Aspergillus fumigatus, Aspergillus fumigatus CBS 101355, Aspergillus fumigatus ATCC MYA-4609, Aspergillus fumigatus FGSC A1100, Aspergillus fumigatus Af293 [Bernardi 2018]
- wheat arabinoxylan + H2O -> ?; Acetivibrio thermocellus, Acetivibrio thermocellus DSM 1237 [Jia 2016]
- xylan + H2O -> ?; Bacillus subtilis, Bacillus subtilis SU40 [Masilamani 2013]
- xylan + H2O -> ? (500% of the activity with carboxymethyl-cellulose); Bacillus subtilis, Bacillus subtilis A8-8 [Jung 2010]
- xylan + H2O -> ? (low activity); uncultured microorganism [Kim 2014]
- xylan + H2O -> xylose + ?; Thermomonospora sp. [Anish 2007]
- xyloglucan + H2O -> ? (40% activity compared to barley beta-glucan); uncultured bacterium [Schroeder 2018]
- xyloglucan + H2O -> ? (high activity, xyloglucan from tamarind seed, 1% w/v substrate concentration); Aspergillus fumigatus, Aspergillus fumigatus CBS 101355, Aspergillus fumigatus ATCC MYA-4609, Aspergillus fumigatus FGSC A1100, Aspergillus fumigatus Af293 [Bernardi 2018]

Metals and ions:
- Ca2+ stabilizes the enzyme at higher temperatures; Acetivibrio thermocellus [Niu 2010]
- Ca2+, Cu2+, Ni2+, Ba2+, EDTA, and 2-mercaptoethanol show no obvious effect on the enzyme activity; Thermoascus aurantiacus [Yan 2018]
- EDTA has little effect on enzymatic activity; Paenibacillus sp. [Cheng 2014b]
- metal ions are required for enzyme activity and also disulfide linkage may be involved in catalytic activity; Bacillus tequilensis [Wang 2014]
- metal ions such as Mn2+, Na+, K+, Mg2+ and Zn2+ show little or no effect on the enzyme activity; Bacillus subtilis [Masilamani 2013]
- no effects by 10 mM of Na+, K+, Ca2+, and Mg2+; Acetivibrio thermocellus [Luo 2014]
- no or poor effects by K+, Na+, and Mg2+; Bacillus altitudinis [Mao 2013]
- no or poor effects by NaCl, NH4Cl, NiCl2, ZnSO4 and EDTA; uncultured Paecilomyces [Ali 2019]
- not influenced by Na+, K+, Mg2+, or Zn2+; Paenibacillus sp. X4 [Baek 2017]
- poor effects by Mg2+ and Zn2+ at 5 mM; Aspergillus niger [Elgharbi 2013]
- poor effects on both isozymes by Mg2+ and EDTA at 2.5 mM; Bacillus licheniformis [Chaari 2012]
- shows no sensitivity to Ca2+ and Al3+; Rhizopus microsporus [Celestino 2006]
- the enzyme activity is not or poorly affected by EDTA, Tween-80, Triton X-100, H2O2, NaOCl, and diverse washing powders and soaps, overview; Malbranchea cinnamomea [Yang 2014]
- the enzyme is halotolerant; Bacillus sp. (in: Bacteria) [Kim 2013]
- the impact of metal ions Ca2+ and Mg2+ is more significant at higher temperatures; uncultured bacterium [Schroeder 2018]
- (NH4)2SO4 (activation to 105.5% at 5 mM); Aspergillus fumigatus [Bernardi 2018]
- Ca2+; Fibrobacter succinogenes, Paenibacillus sp. X4 [Tsai 2008a, Baek 2017]
- Ca2+ (1 mM, 111% of initial activity); Bacillus licheniformis [Gao 2016]
- Ca2+ (5 mM, 117% of initial activity); Bacillus pumilus [Elgharbi 2017]
- Ca2+ (8% activation at 5 mM); Penicillium sp. 'occitanis' [Chaari 2014]
- Ca2+ (Ca2+ increases the activity and thermostability of BGlc8H with substrate lichenan); Paenibacillus sp. [Na 2015]
- Ca2+ (activates); Malbranchea cinnamomea [Yang 2014]
- Ca2+ (activates 40% at 5 mM and 31% at 10 mM); uncultured bacterium [Schroeder 2018]
- Ca2+ (activates slightly); Bacillus altitudinis, uncultured microorganism [Mao 2013, Kim 2014]
- Ca2+ (activation to 135.7% at 5 mM); Aspergillus fumigatus [Bernardi 2018]
- Ca2+ (enhances the isozyme EG1 and EG2 activities by 32.7% and 12%, respectively, at 2.5 mM. Ca2+ enhances the substrate binding affinity of the enzyme and stabilize the conformation of the catalytic site); Bacillus licheniformis [Chaari 2012]
- Ca2+ (necessary for the activity of the enzyme); Bacillus licheniformis [Gargallo 2006]
- Ca2+ (slight activtion, stabilizes the enzyme at higher temperatures); Paenibacillus sp. [Cheng 2014b]
- Ca2+ (three Ca2+ binding sites are found in the mutant W203F structure. The primary calcium is coordinated to seven atoms in a pentagonal-bipyramidal arrangement: three backbone carbonyl oxygen atoms (Asn164, Asn189 and Gly222), one Odelta2 atom of Asn164 and three water molecules. The primary calcium binding site present in the mutant W203F structure is similar to that for the wild-type); Fibrobacter succinogenes [Tsai 2011]
- Co2+ (1 mM, 116% of initial activity); Bacillus licheniformis [Gao 2016]
- Co2+ (10 mM, activity increased to 154%); uncultured microorganism [Chang 2011]
- Co2+ (5 mM, 160% of initial activity); Bacillus subtilis [Jung 2010]
- Co2+ (9% activation at 1 mM); Laetiporus sulphureus [Hong 2009]
- Co2+ (activates); Bacillus altitudinis [Mao 2013]
- Co2+ (activates 59.8%); Thermoascus aurantiacus [Yan 2018]
- Co2+ (activates at 10 mM); Bacillus licheniformis [Teng 2007]
- Co2+ (activation to 161.1% at 5 mM); Aspergillus fumigatus [Bernardi 2018]
- Co2+ (best activating metal ion); Malbranchea cinnamomea [Yang 2014]
- Co2+ (slight activtion); Paenibacillus sp. [Cheng 2014b]
- Cs2+; Fibrobacter succinogenes [Tsai 2008a]
- Cu2+ (0.3% residual activity at 12 mM); Rhizopus microsporus [Celestino 2006]
- Cu2+ (1 mM, 172% of initial activity); Bacillus velezensis [Niu 2016a]
- Cu2+ (10 mM, activity decreased to 86%); uncultured microorganism [Chang 2011]
- Cu2+ (110.11% activity at 1 mM); Trichoderma koningii [Wang 2007]
- Cu2+ (activates); Malbranchea cinnamomea [Yang 2014]
- Cu2+ (inhibits isozyme EG1 by 35%, but slightly activates isozyme EG2 at 2.5 mM); Bacillus licheniformis [Chaari 2012]
- Fe2+ (20.8% increase of activity at 1 mM); Aspergillus niger [Chen 2006]
- Fe2+ (50% activation at 5 mM); Penicillium sp. 'occitanis' [Chaari 2014]
- Fe2+ (activates); Bacillus altitudinis, uncultured microorganism [Mao 2013, Kim 2014]
- Fe2+ (activates at 10 mM); Bacillus licheniformis [Teng 2007]
- Fe2+ (activation to 128.1% at 5 mM); Aspergillus fumigatus [Bernardi 2018]
- Fe2+ (slightly activates isozyme EG2 at 2.5 mM); Bacillus licheniformis [Chaari 2012]
- Fe3+ (89.6% residual activity at 12 mM); Rhizopus microsporus [Celestino 2006]
- K+ (11% activation at 5 mM); Penicillium sp. 'occitanis' [Chaari 2014]
- K+ (115.73% activity at 1 mM); Trichoderma koningii [Wang 2007]

References:
[Irvin 1988] Irvin, J.E.; Teather, R.M. Cloning and expression of a Bacteroides succinogenes mixed-linkage beta-glucanase (1,3-1,4-beta-D-glucan 4-glucanohydrolase) gene in Escherichia coli (1988), Appl. Environ. Microbiol., 54, 2672-2676.
[Erfle 1988] Erfle, J.D.; Teather, R.M.; Wood, P.J.; Irvin, J.E. Purification and properties of a 1,3-1,4-beta-D-glucanase (lichenase, 1,3-1,4-beta-D-glucan 4-glucanohydrolase, EC 3.2.1.73) from Bacteroides succinogenes cloned in Escherichia coli (1988), Biochem. J., 255, 833-841.
[Borriss 1981a] Borriss, R. Purification and characterization of an extracellular beta-glucanase from Bacillus IMET B 376 (1981), Z. Allg. Mikrobiol., 21, 7-17.
[Borriss 1980] Borriss, R.; Zemek, J. beta-1,3-1,4-Glucanase in sporenbildenden Mikroorganismen. III. Substratspezifität und Wirkungsweise einiger Bacillus-beta-Glucan Hydrolasen (1980), Zentralbl. Bakteriol. Parasitenkd. Infektionskr. Hyg. , Abt. II, 135, 696-703.
[Suzuki 1976] Suzuki, H.; Kaneko, T. Degradation of barley glucan and lichenan by a Bacillus pumilus enzyme (1976), Agric. Biol. Chem., 40, 577-586.
[Borriss 1989] Borriss, R.; Olsen, O.; Thomsen, K.K.; von Wettstein, D. Hybrid Bacillus endo-(1-3,1-4)-beta-glucanases: construction of recombinant genes and molecular properties of the gene products (1989), Carlsberg Res. Commun., 54, 41-54.
[Chen 1997] Chen, H.; Li, X.L.; Ljungdahl, L.G. Sequencing of a 1,3-1,4-beta-D-glucanase (lichenase) from the anaerobic fungus Orpinomyces strain PC-2: properties of the enzyme expressed in Escherichia coli and evidence that the gene has a bacterial origin (1997), J. Bacteriol., 179, 6028-6034.
[Akiyama 1998] Akiyama, T.; Kaku, H.; Shibuya, N. Purification, characterization and NH2-terminal sequencing of an endo-(1->3,1->4)-beta-glucanase from rice (Oryza sativa L.) bran (1998), Plant Sci., 134, 3-10.
[Hahn 1995a] Hahn, M.; Olsen, O.; Politz, O.; Borriss, R.; Heinemann, U. Crystal structure and site-directed mutagenesis of Bacillus macerans endo-1,3-1,4-beta-glucanase (1995), J. Biol. Chem., 270, 3081-3088.
[Louw 1993] Louw, M.E.; Reid, S.J. Characterization, cloning and sequencing of a thermostable endo-(1,3-1,4)beta-glucanase-encoding gene from an alkalophilic Bacillus brevis (1993), Appl. Microbiol. Biotechnol., 38, 507-513.
[Olsen 1991] Olsen, O.; Borrisss, R.; Simon, O.; Thomsen, K.K. Hybrid Bacillus (1-3,1-4)-beta-glucanases: engineering thermostable enzymes by construction of hybrid genes (1991), Mol. Gen. Genet., 225, 177-185.
[Schimming 1991] Schimming, S.; Schwarz, W.H.; Staudenbauer, W.L. Properties of a thermoactive beta-1,3-1,4-glucanase (lichenase) from Clostridium thermocellum expressed in Escherichia coli (1991), Biochem. Biophys. Res. Commun., 177, 447-452.
[Cheng 2002] Cheng, H.L.; Tsai, L.C.; Lin, S.S.; Yuan, H.S.; Yang, N.S.; Lee, S.H.; Shyur, L.F. Mutagenesis of Trp(54) and Trp(203) residues on Fibrobacter succinogenes 1,3-1,4-beta-D-glucanase significantly affects catalytic activities of the enzyme (2002), Biochemistry, 41, 8759-8766.
[Chen 2001] Chen, J.L.; Tsai, L.C.; Wen, T.N.; Tang, J.B.; Yuan, H.S.; Shyur, L.F. Directed mutagenesis of specific active site residues on Fibrobacter succinogenes 1,3-1,4-beta-D-glucanase significantly affects catalysis and enzyme structural stability (2001), J. Biol. Chem., 276, 17895-17901.
[Gaiser 2006] Gaiser, O.J.; Piotukh, K.; Ponnuswamy, M.N.; Planas, A.; Borriss, R.; Heinemann, U. Structural basis for the substrate specificity of a Bacillus 1,3-1,4-beta-glucanase (2006), J. Mol. Biol., 357, 1211-1225.
[Wen 2005] Wen, T.N.; Chen, J.L.; Lee, S.H.; Yang, N.S.; Shyur, L.F. A truncated Fibrobacter succinogenes 1,3-1,4-beta-D-glucanase with improved enzymatic activity and thermotolerance (2005), Biochemistry, 44, 9197-9205.
[Taylor 2005] Taylor, E.J.; Goyal, A.; Guerreiro, C.I.; Prates, J.A.; Money, V.A.; Ferry, N.; Morland, C.; Planas, A.; Macdonald, J.A.; Stick, R.V.; Gilbert, H.J.; Fontes, C.M.; Davies, G.J. How family 26 glycoside hydrolases orchestrate catalysis on different polysaccharides: structure and activity of a Clostridium thermocellum lichenase, CtLic26A (2005), J. Biol. Chem., 280, 32761-32767.
[Biarnes 2006] Biarnes, X.; Nieto, J.; Planas, A.; Rovira, C. Substrate distortion in the Michaelis complex of Bacillus 1,3-1,4-beta-glucanase. Insight from first principles molecular dynamics simulations (2006), J. Biol. Chem., 281, 1432-1441.
[Teng 2006] Teng, D.; Wang, J.H.; Fan, Y.; Yang, Y.L.; Tian, Z.G.; Luo, J.; Yang, G.P.; Zhang, F. Cloning of beta-1,3-1,4-glucanase gene from Bacillus licheniformis EGW039 (CGMCC 0635) and its expression in Escherichia coli BL21 (DE3) (2006), Appl. Microbiol. Biotechnol., 72, 705-712.
[Cho 2006] Cho, K.M.; Hong, S.Y.; Lee, S.M.; Kim, Y.H.; Kahng, G.G.; Kim, H.; Yun, H.D. A cel44C-man26A gene of endophytic Paenibacillus polymyxa GS01 has multi-glycosyl hydrolases in two catalytic domains (2006), Appl. Microbiol. Biotechnol., 73, 618-630.
[Teng 2007] Teng, D.; Fan, Y.; Yang, Y.L.; Tian, Z.G.; Luo, J.; Wang, J.H. Codon optimization of Bacillus licheniformis beta-1,3-1,4-glucanase gene and its expression in Pichia pastoris (2007), Appl. Microbiol. Biotechnol., 74, 1074-1083.
[Anish 2007] Anish, R.; Rao, M. Biochemical characterization of a novel beta-1-3, 1-4 glucan 4-glucanohydrolase from Thermomonospora sp. having a single active site for lichenan and xylan (2007), Biochimie, 89, 1489-1497.
[Celestino 2006] Celestino, K.R.; Cunha, R.B.; Felix, C.R. Characterization of a beta-glucanase produced by Rhizopus microsporus var. microsporus, and its potential for application in the brewing industry (2006), BMC Biochem., 7, 23.
[Fu 2008] Fu, L.L.; Xu, Z.R.; Shuai, J.B.; Hu, C.X.; Dai, W.; Li, W.F. High-level secretion of a chimeric thermostable lichenase from Bacillus subtilis by screening of site-mutated signal peptides with structural alterations (2008), Curr. Microbiol., 56, 287-292.
[Abdul Sattar Khan 2007] Abdul Sattar Khan, M.; Akbar, M.; Kitaoka, M.; Hayashi, K. A unique thermostable lichenase from Thermotoga maritima MSB8 with divergent substrate specificity (2007), Indian J. Biotechnol., 6, 315-320.
[Beckmann 2006] Beckmann, L.; Simon, O.; Vahjen, W. Isolation and identification of mixed linked beta-glucan degrading bacteria in the intestine of broiler chickens and partial characterization of respective 1,3-1,4-beta-glucanase activities (2006), J. Basic Microbiol., 46, 175-185.
[Wang 2007] Wang, J.; Ruan, H.; Zhang, H.; Zhang, Q.; Zhang, H.; He, G.; Shen, S. Characterization of a thermostable and acidic-tolerable beta-glucanase from aerobic fungi Trichoderma koningii ZJU-T (2007), J. Food Sci., 72, C452-C456.
[Chen 2006] Chen, H.; Yan, X.; Liu, X.; Wang, M.; Huang, H.; Jia, X.; Wang, J. Purification and characterization of novel bifunctional xylanase, XynIII, isolated from Aspergillus niger A-25 (2006), J. Microbiol. Biotechnol., 16, 1132-1138.
[Gargallo 2006] Gargallo, R.; Cedano, J.; Mozo-Villarias, A.; Querol, E.; Oliva, B. Study of the influence of temperature on the dynamics of the catalytic cleft in 1,3-1,4-beta-glucanase by molecular dynamics simulations (2006), J. Mol. Model., 12, 835-845.
[Yaish 2006] Yaish, M.W.; Doxey, A.C.; McConkey, B.J.; Moffatt, B.A.; Griffith, M. Cold-active winter rye glucanases with ice-binding capacity (2006), Plant Physiol., 141, 1459-1472.
[Tsai 2008a] Tsai, L.C.; Huang, H.C.; Hsiao, C.H.; Chiang, Y.N.; Shyur, L.F.; Lin, Y.S.; Lee, S.H. Mutational and structural studies of the active-site residues in truncated Fibrobacter succinogenes1,3-1,4-beta-D-glucanase (2008), Acta Crystallogr. Sect. D, 64, 1259-1266.
[Fukamizo 2008] Fukamizo, T.; Hayashi, K.; Tamoi, M.; Fujimura, Y.; Kurotaki, H.; Kulminskaya, A.; Kitaoka, M. Enzymatic hydrolysis of 1,3-1,4-beta-glucosyl oligosaccharides by 1,3-1,4-beta-glucanase from Synechocystis PCC6803: a comparison with assays using polymer and chromophoric oligosaccharide substrates (2008), Arch. Biochem. Biophys., 478, 187-194.
[Lin 2009] Lin, Y.S.; Tsai, L.C.; Lee, S.H.; Yuan, H.S.; Shyur, L.F. Structural and catalytic roles of residues located in beta13 strand and the following beta - turn loop in Fibrobacter succinogenes 1,3-1,4-beta-D-glucanase (2009), Biochim. Biophys. Acta, 1790, 231-239.
[Yang 2008] Yang, S.; Qiaojuan, Y.; Jiang, Z.; Fan, G.; Wang, L. Biochemical characterization of a novel thermostable beta-1,3-1,4-glucanase (lichenase) from Paecilomyces thermophila (2008), J. Agric. Food Chem., 56, 5345-5351.
[Tsai 2008b] Tsai, L.C.; Chen, Y.N.; Shyur, L.F. Structural modeling of glucanase-substrate complexes suggests a conserved tyrosine is involved in carbohydrate recognition in plant 1,3-1,4-beta-D-glucanases (2008), J. Comput. Aided Mol. Des., 22, 915-923.
[Luo 2010] Luo, H.; Yang, J.; Yang, P.; Li, J.; Huang, H.; Shi, P.; Bai, Y.; Wang, Y.; Fan, Y.; Yao, B. Gene cloning and expression of a new acidic family 7 endo-beta-1,3-1,4-glucanase from the acidophilic fungus Bispora sp. MEY-1 (2010), Appl. Microbiol. Biotechnol., 85, 1015-1023.
[Niu 2010] Niu, D.; Zhou, X.X.; Yuan, T.Y.; Lin, Z.W.; Ruan, H.; Li, W.F. Effect of the C-terminal domains and terminal residues of catalytic domain on enzymatic activity and thermostability of lichenase from Clostridium thermocellum (2010), Biotechnol. Lett., 32, 963-967.
[Hong 2009] Hong, M.R.; Kim, Y.S.; Joo, A.R.; Lee, J.K.; Kim, Y.S.; Oh, D.K. Purification and characterization of a thermostable beta-1,3-1,4-glucanase from Laetiporus sulphureus var. miniatus (2009), J. Microbiol. Biotechnol., 19, 818-822.
[Akiyama 2009] Akiyama, T.; Jin, S.; Yoshida, M.; Hoshino, T.; Opassiri, R.; Ketudat Cairns, J.R. Expression of an endo-(1,3;1,4)-beta-glucanase in response to wounding, methyl jasmonate, abscisic acid and ethephon in rice seedlings (2009), J. Plant Physiol., 166, 1814-1825.
[Hua 2010] Hua, C.; Yan, Q.; Jiang, Z.; Li, Y.; Katrolia, P. High-level expression of a specific beta-1,3-1,4-glucanase from the thermophilic fungus Paecilomyces thermophila in Pichia pastoris (2010), Appl. Microbiol. Biotechnol., 88, 509-518.
[Huang 2012] Huang, J.W.; Cheng, Y.S.; Ko, T.P.; Lin, C.Y.; Lai, H.L.; Chen, C.C.; Ma, Y.; Zheng, Y.; Huang, C.H.; Zou, P.; Liu, J.R.; Guo, R.T. Rational design to improve thermostability and specific activity of the truncated Fibrobacter succinogenes 1,3-1,4-beta-D-glucanase (2012), Appl. Microbiol. Biotechnol., 94, 111-121.
[Tsai 2011] Tsai, L.C.; Hsiao, C.H.; Liu, W.Y.; Yin, L.M.; Shyur, L.F. Structural basis for the inhibition of 1,3-1,4-beta-D-glucanase by noncompetitive calcium ion and competitive Tris inhibitors (2011), Biochem. Biophys. Res. Commun., 407, 593-598.
[Sun 2011] Sun, J.; Wang, H.; Lv, W.; Ma, C.; Lou, Z.; Dai, Y. Construction and characterization of a fusion beta-1,3-1,4-glucanase to improve hydrolytic activity and thermostability (2011), Biotechnol. Lett., 33, 2193-2199.
[Jung 2010] Jung, Y.J.; Lee, Y.S.; Park, I.H.; Chandra, M.S.; Kim, K.K.; Choi, Y.L. Molecular cloning, purification and characterization of thermostable beta-1,3-1,4 glucanase from Bacillus subtilis A8-8 (2010), Indian J. Biochem. Biophys., 47, 203-210.
[Chen 2010] Chen, J.; Tsai, L.; Huang, H.; Shyur, L. Structural and catalytic roles of amino acid residues located at substrate-binding pocket in Fibrobacter succinogenes 1,3-1,4-beta-D-glucanase (2010), Proteins Struct. Funct. Bioinform., 78, 2820-2830.
[Chang 2011] Chang, L.; Ding, M.; Bao, L.; Chen, Y.; Zhou, J.; Lu, H. Characterization of a bifunctional xylanase/endoglucanase from yak rumen microorganisms (2011), Appl. Microbiol. Biotechnol., 90, 1933-1942.
[Zhang 2014] Zhang, L.; Zhao, P.; Chen, C.C.; Huang, C.H.; Ko, T.P.; Zheng, Y.; Guo, R.T. Preliminary X-ray diffraction analysis of a thermophilic beta-1,3-1,4-glucanase from Clostridium thermocellum (2014), Acta Crystallogr. Sect. F, 70, 946-948.
[Mao 2013] Mao, S.; Lu, Z.; Zhang, C.; Lu, F.; Bie, X. Purification, characterization, and heterologous expression of a thermostable beta-1,3-1,4-glucanase from Bacillus altitudinis YC-9 (2013), Appl. Biochem. Biotechnol., 169, 960-975.
[Luo 2014] Luo, Z.; Gao, Q.; Li, X.; Bao, J. Cloning of LicB from Clostridium thermocellum and its efficient secretive expression of thermostable beta-1,3-1,4-glucanase (2014), Appl. Biochem. Biotechnol., 173, 562-570.
[Wang 2014] Wang, J.; Niu, C.; Liu, X.; Chen, X.; Li, Q. Characterization of a new 1,3-1,4-beta-glucanase gene from Bacillus tequilensis CGX5-1 (2014), Appl. Biochem. Biotechnol., 173, 826-837.
[Hung 2012] Hung, Y.L.; Chen, H.J.; Liu, J.C.; Chen, Y.C. Catalytic efficiency diversification of duplicate beta-1,3-1,4-glucanases from Neocallimastix patriciarum J11 (2012), Appl. Environ. Microbiol., 78, 4294-4300.
[Cheng 2014a] Cheng, Y.S.; Huang, C.H.; Chen, C.C.; Huang, T.Y.; Ko, T.P.; Huang, J.W.; Wu, T.H.; Liu, J.R.; Guo, R.T. Structural and mutagenetic analyses of a 1,3-1,4-beta-glucanase from Paecilomyces thermophila (2014), Biochim. Biophys. Acta, 1844, 366-373.
[Tyurin 2015] Tyurin, A.; Sadovskaya, N.; Nikiforova, K.; Mustafaev, O.; Komakhin, R.; Fadeev, V.; Goldenkova-Pavlova, I. Clostridium thermocellum thermostable lichenase with circular permutations and modifications in the N-terminal region retains its activity and thermostability (2015), Biochim. Biophys. Acta, 1854, 10-19.
[Masilamani 2013] Masilamani, R.; Sharma, O.P.; Muthuvel, S.K.; Natarajan, S. Cloning, expression of beta-1,3-1,4 glucanase from Bacillus subtilis SU40 and the effect of calcium ion on the stability of recombinant enzyme: in vitro and in silico analysis (2013), Bioinformation, 9, 958-962.
[Kim 2013] Kim, Y.R.; Kim, E.Y.; Lee, J.M.; Kim, J.K.; Kong, I.S. Characterisation of a novel Bacillus sp. SJ-10 beta-1,3-1,4-glucanase isolated from jeotgal, a traditional Korean fermented fish (2013), Bioprocess Biosyst. Eng., 36, 721-727.
[Cheng 2014b] Cheng, R.; Xu, L.; Wang, S.; Wang, Y.; Zhang, J. Recombinant expression and characterization of an acid-, alkali- and salt-tolerant beta-1,3-1,4-glucanase from Paenibacillus sp. S09 (2014), Biotechnol. Lett., 36, 797-803.
[Na 2015] Na, H.B.; Jung, W.K.; Jeong, Y.S.; Kim, H.J.; Kim, S.K.; Kim, J.; Yun, H.D.; Lee, J.K.; Kim, H. Characterization of a GH family 8 beta-1,3-1,4-glucanase with distinctive broad substrate specificity from Paenibacillus sp. X4 (2015), Biotechnol. Lett., 37, 643-655.
[Elgharbi 2013] Elgharbi, F.; Hmida-Sayari, A.; Sahnoun, M.; Kammoun, R.; Jlaeil, L.; Hassairi, H.; Bejar, S. Purification and biochemical characterization of a novel thermostable lichenase from Aspergillus niger US368 (2013), Carbohydr. Polym., 98, 967-975.
[Tang 2012] Tang, Y.; Yang, S.; Yan, Q.; Zhou, P.; Cui, J.; Jiang, Z. Purification and characterization of a novel beta-1,3-1,4-glucanase (lichenase) from thermophilic Rhizomucor miehei with high specific activity and its gene sequence (2012), J. Agric. Food Chem., 60, 2354-2361.
[Labourel 2014] Labourel, A.; Jam, M.; Jeudy, A.; Hehemann, J.H.; Czjzek, M.; Michel, G. The beta-glucanase ZgLamA from Zobellia galactanivorans evolved a bent active site adapted for efficient degradation of algal laminarin (2014), J. Biol. Chem., 289, 2027-2042.
[Yang 2014] Yang, S.; Xiong, H.; Yan, Q.; Yang, H.; Jiang, Z. Purification and characterization of a novel alkaline beta-1,3-1,4-glucanase (lichenase) from thermophilic fungus Malbranchea cinnamomea (2014), J. Ind. Microbiol. Biotechnol., 41, 1487-1495.
[Kim 2014] Kim, S.Y.; Oh, D.B.; Kwon, O. Characterization of a lichenase isolated from soil metagenome (2014), J. Microbiol. Biotechnol., 24, 1699-1706.
[Chaari 2012] Chaari, F.; Bhiri, F.; Blibech, M.; Maktouf, S.; Ellouz-Chaabouni, S.; Ellouz-Ghorbel, R. Potential application of two thermostable lichenases from a newly isolated Bacillus licheniformis UEB CF: purification and characterization (2012), Process Biochem., 47, 509-516.
[Chaari 2014] Chaari, F.; Belghith-Fendri, L.; Blibech, M.; Driss, D.; Ellouzi, S.; Sameh, M.; Ellouz-Chaabouni, S. Biochemical characterization of a lichenase from Penicillium occitanis Pol6 and its potential application in the brewing industry (2014), Process Biochem., 49, 1040-1046.
[Liu 2012] Liu, W.; Lin, Y.; Jeng, W.; Chen, J.; Wang, A.; Shyur, L. Engineering of dual-functional hybrid glucanases (2012), Protein Eng. Des. Sel., 25, 771-780.
[Jia 2016] Jia, L.; Budinova, G.; Takasugi, Y.; Noda, S.; Tanaka, T.; Ichinose, H.; Goto, M.; Kamiya, N. Synergistic degradation of arabinoxylan by free and immobilized xylanases and arabinofuranosidase (2016), Biochem. Eng. J., 114, 268-275.
[Li 2015] Li, J.; Liu, W.; Luo, L.; Dong, D.; Liu, T.; Zhang, T.; Lu, C.; Liu, D.; Zhang, D.; Wu, H. Expression of Paenibacillus polymyxa β-1,3-1,4-glucanase in Streptomyces lydicus A01 improves its biocontrol effect against Botrytis cinerea (2015), Biol. Control., 90, 141-147.
[Pei 2015] Pei, H.; Guo, X.; Yang, W.; Lv, J.; Chen, Y.; Cao, Y. Directed evolution of a beta-1,3-1,4-glucanase from Bacillus subtilis MA139 for improving thermal stability and other characteristics (2015), J. Basic Microbiol., 55, 869-878.
[Lafond 2016] Lafond, M.; Sulzenbacher, G.; Freyd, T.; Henrissat, B.; Berrin, J.G.; Garron, M.L. The quaternary structure of a glycoside hydrolase dictates specificity toward beta-glucans (2016), J. Biol. Chem., 291, 7183-7194.
[Baek 2017] Baek, S.C.; Ho, T.H.; Lee, H.W.; Jung, W.K.; Gang, H.S.; Kang, L.W.; Kim, H. Improvement of enzyme activity of beta-1,3-1,4-glucanase from Paenibacillus sp. X4 by error-prone PCR and structural insights of mutated residues (2017), Appl. Microbiol. Biotechnol., 101, 4073-4083 .
[Gao 2016] Gao, Z. Purification and characterization of a novel lichenase from Bacillus licheniformis GZ-2 (2016), Biotechnol. Appl. Biochem., 63, 249-256 .
[Zhang 2017] Zhang, B.; Liu, Y.; Yang, H.; Yan, Q.; Yang, S.; Jiang, Z.Q.; Li, S. Biochemical properties and application of a novel beta-1,3-1,4-glucanase from Paenibacillus barengoltzii (2017), Food Chem., 234, 68-75 .
[Elgharbi 2017] Elgharbi, F.; Ben Hlima, H.; Ameri, R.; Bejar, S.; Hmida-Sayari, A. A trimeric and thermostable lichenase from B. pumilus US570 strain Biochemical and molecular characterization (2017), Int. J. Biol. Macromol., 95, 273-280 .
[Niu 2016a] Niu, Q.; Zhang, G.; Zhang, L.; Ma, Y.; Shi, Q.; Fu, W. Purification and characterization of a thermophilic 1,3-1,4-beta-glucanase from Bacillus methylotrophicus S2 isolated from booklice (2016), J. Biosci. Bioeng., 121, 503-508 .
[Mao 2016b] Mao, S.; Gao, P.; Lu, Z.; Lu, F.; Zhang, C.; Zhao, H.; Bie, X. Engineering of a thermostable beta-1,3-1,4-glucanase from Bacillus altitudinis YC-9 to improve its catalytic efficiency (2016), J. Sci. Food Agric., 96, 109-115 .
[Khan 2007] Khan, M.; Akbar, M.; Kitaoka, M.; Hayashi, K. A unique thermostable lichenase from Thermotoga maritima MSB8 with divergent substrate specificity (2007), Indian J. Biotechnol., 6, 315-320 .
[Goldenkova-Pavlova 2018] Goldenkova-Pavlova, I.V.; Tyurin, A.A.; Mustafaev, O.N. The features that distinguish lichenases from other polysaccharide-hydrolyzing enzymes and the relevance of lichenases for biotechnological applications (2018), Appl. Microbiol. Biotechnol., 102, 3951-3965 .
[Yan 2018] Yan, Q.; Yang, H.; Jiang, Z.; Liu, E.; Yang, S. A novel thermostable beta-1,3-1,4-glucanase from Thermoascus aurantiacus and its application in oligosaccharide production from oat bran (2018), Carbohydr. Res., 469, 31-37 .
[Ali 2019] Ali, B.; Yi, Z.; Fang, Y.; Chen, L.; He, K.; Liu, D.; Luo, H.; Zhao, D.; Zheng, J.; He, H.; Jin, Y.; Zhao, H. Characterization of a fungal thermostable endoglucanase from Chinese Nong-flavor daqu by metatranscriptomic method (2019), Int. J. Biol. Macromol., 121, 183-190 .
[Chaari 2019] Chaari, F.; Chaabouni, S.E. Fungal beta-1,3-1,4-glucanases production, proprieties and biotechnological applications (2019), J. Sci. Food. Agric., 99, 2657-2664 .
[Bernardi 2018] Bernardi, A.V.; de Gouvea, P.F.; Gerolamo, L.E.; Yonamine, D.K.; de Lourdes de Lima Balico, L.; Uyemura, S.A.; Dinamarco, T.M. Functional characterization of GH7 endo-1,4-beta-glucanase from Aspergillus fumigatus and its potential industrial application (2018), Protein Expr. Purif., 150, 1-11 .
[Schroeder 2018] Schroeder, C.; Burkhardt, C.; Busch, P.; Schirrmacher, G.; Claren, J.; Antranikian, G. Characterization of a theme C glycoside hydrolase family 9 endo-beta-glucanase from a biogas reactor metagenome (2018), Protein J., 37, 454-460 .
[Yuan 2020] Yuan, Y.; Zhang, X.; Zhang, H.; Wang, W.; Zhao, X.; Gao, J.; Zhou, Y. Degradative GH5 beta-1,3-1,4-glucanase PpBglu5A for glucan in Paenibacillus polymyxa KF-1 (2020), Process Biochem., 98, 183-192.